Reaction: p-cumic alcohol:NADP+ oxidoreductase
KEGG reaction R02566

[Equation]
Betaine aldehyde + NADP+ + H2O <=> Betaine + NADPH + 2 H+

[Compounds]
- H2O (C00001, H2O)
- NADPH (C00005, C21H30N7O17P3)
- NADP+ (C00006, C21H29N7O17P3)
- H+ (C00080, H)
- Betaine aldehyde (C00576, C5H12NO)
- Betaine (C00719, C5H11NO2)

[Substrate-product pairs]
- NADPH / NADP+ (RC00001)
- Betaine aldehyde / Betaine (RC00080)

[Pathways]
- Glycine, serine and threonine metabolism (map00260)
- One carbon pool by folate (map00670)
- Metabolic pathways (map01100)

[Modules]
- Betaine biosynthesis, choline => betaine (M00555)

[Enzymes]
- betaine-aldehyde dehydrogenase (EC 1.2.1.8)

[Orthologs]
- betaine-aldehyde dehydrogenase (betB, gbsA, K00130): Arabidopsis ALDH10A8, ALDH10A9; E. coli betB
- aldehyde dehydrogenase family 7 member A1 (ALDH7A1, K14085): human ALDH7A1; Arabidopsis ALDH7B4

[Comment]
- NAD (see R02565)

[Cross-references]
- RHEA: 30070
